Organism: Salmonella schwarzengrund (strain CVM19633)

Sub-pathway: N-acetyl-alpha-D-glucosamine 1-phosphate from alpha-D-glucosamine 6-phosphate (route II)
Step 2 of 2: Bifunctional protein GlmU, gene glmU (SeSA_A4071), UniProt B4TN27, EC 2.7.7.23, 2.3.1.157
  alpha-D-glucosamine 1-phosphate + acetyl-CoA = N-acetyl-alpha-D-glucosamine 1-phosphate + CoA + H(+) [RHEA:13725]
  N-acetyl-alpha-D-glucosamine 1-phosphate + UTP + H(+) = UDP-N-acetyl-alpha-D-glucosamine + diphosphate [RHEA:13509]
  Cofactors: Mg(2+)
  Location: Cytoplasm
  Evidence for the pathway: by sequence model

Sub-pathway: UDP-N-acetyl-alpha-D-glucosamine from N-acetyl-alpha-D-glucosamine 1-phosphate
Step 1 of 1: Bifunctional protein GlmU, gene glmU (SeSA_A4071), UniProt B4TN27, EC 2.7.7.23, 2.3.1.157
  alpha-D-glucosamine 1-phosphate + acetyl-CoA = N-acetyl-alpha-D-glucosamine 1-phosphate + CoA + H(+) [RHEA:13725]
  N-acetyl-alpha-D-glucosamine 1-phosphate + UTP + H(+) = UDP-N-acetyl-alpha-D-glucosamine + diphosphate [RHEA:13509]
  Cofactors: Mg(2+)
  Location: Cytoplasm
  Function: Catalyzes the last two sequential reactions in the de novo biosynthetic pathway for UDP-N-acetylglucosamine (UDP-GlcNAc). The C-terminal domain catalyzes the transfer of acetyl group from acetyl coenzyme A to glucosamine-1-phosphate (GlcN-1-P) to produce N-acetylglucosamine-1-phosphate (GlcNAc-1-P), which is converted into UDP-GlcNAc by the transfer of uridine 5-monophosphate (from uridine 5-triphosphate), a reaction catalyzed by the N-terminal domain.
  Evidence for the pathway: by sequence model

Pathway: UDP-N-acetyl-alpha-D-glucosamine biosynthesis (nucleotide-sugar biosynthesis) in Salmonella schwarzengrund (strain CVM19633).
